Xenopus sobp has role in six1 regulation and craniofacial development.
GO-CAM causal activity model. Organism: Xenopus laevis.

Steps, upstream to downstream:
1. activity of sobp.L [mutant phenotype: PMID 34414417]
   part of: cranial skeletal system development [PMID 34414417]
   is causally upstream of or within step 3 (otic vesicle formation) [mutant phenotype: PMID 34414417]; step 2 (pharyngeal system development) [mutant phenotype: PMID 34414417]

2. pharyngeal system development
   part of: cranial skeletal system development [PMID 34414417]

3. otic vesicle formation
   part of: cranial skeletal system development [PMID 34414417]

4. protein binding, enabled by sobp.L [direct assay: PMID 34414417]
   input: six1.L [PMID 34414417]
   is causally upstream of or within, negative effect (-) step 7 (DNA-templated transcription) [direct assay: PMID 34414417]

5. protein binding, enabled by six1.L [direct assay: PMID 34414417]
   input: eya1.L [PMID 34414417]
   is causally upstream of or within, positive effect (+) step 7 (DNA-templated transcription) [direct assay: PMID 34414417]

6. protein binding, enabled by sobp.L [direct assay: PMID 34414417]
   input: eya1.L [PMID 34414417]
   is causally upstream of or within, negative effect (-) step 7 (DNA-templated transcription) [direct assay: PMID 34414417]

7. DNA-templated transcription
   is causally upstream of or within cranial skeletal system development [mutant phenotype: PMID 34414417]

Gene products: eya1.L, six1.L, sobp.L